Regulon: zas1 regulon
Organism: Schizosaccharomyces pombe
Source: Gene Ontology annotations (PomBase)
Regulator gene: SPBC1198.04c, transcription regulator Zas1

Activated targets (11):
- teb1 (SPAC13G7.10), Myb family telomere binding protein: target of RNA polymerase II cis-regulatory region sequence-specific DNA binding, high-throughput direct assay, PMID 40015273; target of positive regulation of transcription by RNA polymerase II, direct assay, PMID 29735745
- tom22 (SPAC17H9.16), TOM complex subunit Tom22: target of RNA polymerase II cis-regulatory region sequence-specific DNA binding, high-throughput direct assay, PMID 40015273; target of positive regulation of transcription by RNA polymerase II, direct assay, PMID 29735745
- pmo25 (SPAC1834.06c), mo25 family protein Pmo25: target of RNA polymerase II cis-regulatory region sequence-specific DNA binding, high-throughput direct assay, PMID 40015273; target of positive regulation of transcription by RNA polymerase II, direct assay, PMID 29735745
- pat10 (SPAC18B11.08c), protein pat10: target of RNA polymerase II cis-regulatory region sequence-specific DNA binding, high-throughput direct assay, PMID 40015273; target of positive regulation of transcription by RNA polymerase II, direct assay, PMID 29735745
- SPOM_SPAC1B9.03C (SPAC1B9.03c), ribosome biogenesis protein: target of RNA polymerase II cis-regulatory region sequence-specific DNA binding, high-throughput direct assay, PMID 40015273; target of positive regulation of transcription by RNA polymerase II, direct assay, PMID 29735745
- peg1 (SPAC3G9.12), CLASP family microtubule-associated protein: target of RNA polymerase II cis-regulatory region sequence-specific DNA binding, high-throughput direct assay, PMID 40015273; target of positive regulation of transcription by RNA polymerase II, direct assay, PMID 29735745
- SPOM_SPAC644.09 (SPAC644.09), pyridoxal phosphate homeostasis protein: target of RNA polymerase II cis-regulatory region sequence-specific DNA binding, high-throughput direct assay, PMID 40015273; target of positive regulation of transcription by RNA polymerase II, direct assay, PMID 29735745
- pre5 (SPAC6G10.04c), proteasome core particle subunit alpha 6 Pre5: target of RNA polymerase II cis-regulatory region sequence-specific DNA binding, high-throughput direct assay, PMID 40015273; target of positive regulation of transcription by RNA polymerase II, direct assay, PMID 29735745
- pob1 (SPBC1289.04c), Boi family protein: target of RNA polymerase II cis-regulatory region sequence-specific DNA binding, high-throughput direct assay, PMID 40015273; target of positive regulation of transcription by RNA polymerase II, direct assay, PMID 29735745
- SPOM_SPBC1652.02 (SPBC1652.02), APC amino acid transporter: target of RNA polymerase II cis-regulatory region sequence-specific DNA binding, high-throughput direct assay, PMID 40015273; target of positive regulation of transcription by RNA polymerase II, direct assay, PMID 29735745
- cnd1 (SPBC776.13), condensin complex non-SMC subunit Cnd1: target of RNA polymerase II cis-regulatory region sequence-specific DNA binding, high-throughput direct assay, PMID 40015273; target of positive regulation of transcription by RNA polymerase II, direct assay, PMID 29735745

Targets with no stated sign (113):
- ank1 (SPAC105.02c), ankyrin repeat-containing protein: target of RNA polymerase II cis-regulatory region sequence-specific DNA binding, high-throughput direct assay, PMID 40015273
- pyp3 (SPAC11E3.09), protein tyrosine phosphatase Pyp3: target of RNA polymerase II cis-regulatory region sequence-specific DNA binding, high-throughput direct assay, PMID 40015273
- cip2 (SPAC12G12.03), RNA-binding protein Cip2: target of RNA polymerase II cis-regulatory region sequence-specific DNA binding, high-throughput direct assay, PMID 40015273
- SPOM_SPAC13G7.09C (SPAC13G7.09c), uncharacterized protein: target of RNA polymerase II cis-regulatory region sequence-specific DNA binding, high-throughput direct assay, PMID 40015273
- mba1 (SPAC13G7.11), respiratory complex assembly protein: target of RNA polymerase II cis-regulatory region sequence-specific DNA binding, high-throughput direct assay, PMID 40015273
- rps1102 (SPAC144.11), 40S ribosomal protein uS17: target of RNA polymerase II cis-regulatory region sequence-specific DNA binding, high-throughput direct assay, PMID 40015273
- rki1 (SPAC144.12), ribose 5-phosphate isomerase: target of RNA polymerase II cis-regulatory region sequence-specific DNA binding, high-throughput direct assay, PMID 40015273
- rga10 (SPAC1565.02c), Rho-type GTPase-activating protein: target of RNA polymerase II cis-regulatory region sequence-specific DNA binding, high-throughput direct assay, PMID 40015273
- SPOM_SPAC1565.03 (SPAC1565.03), uncharacterized protein: target of RNA polymerase II cis-regulatory region sequence-specific DNA binding, high-throughput direct assay, PMID 40015273
- erg31 (SPAC1687.16c), C-5 sterol desaturase Erg31: target of RNA polymerase II cis-regulatory region sequence-specific DNA binding, high-throughput direct assay, PMID 40015273
- pro2 (SPAC17H9.13c), glutamate 5-kinase: target of RNA polymerase II cis-regulatory region sequence-specific DNA binding, high-throughput direct assay, PMID 40015273
- pdi2 (SPAC17H9.14c), ER protein disulfide isomerase Pdi2: target of RNA polymerase II cis-regulatory region sequence-specific DNA binding, high-throughput direct assay, PMID 40015273
- irc6 (SPAC19A8.11c), recombination protein Irc6: target of RNA polymerase II cis-regulatory region sequence-specific DNA binding, high-throughput direct assay, PMID 40015273
- usp101 (SPAC19A8.13), U1 snRNP-associated protein Usp101: target of RNA polymerase II cis-regulatory region sequence-specific DNA binding, high-throughput direct assay, PMID 40015273
- rrp6 (SPAC1F3.01), exosome 3'-5' exoribonuclease subunit Rrp6: target of RNA polymerase II cis-regulatory region sequence-specific DNA binding, high-throughput direct assay, PMID 40015273
- SPOM_SPAC22F8.03C (SPAC22F8.03c), uncharacterized protein: target of RNA polymerase II cis-regulatory region sequence-specific DNA binding, high-throughput direct assay, PMID 40015273
- SPOM_SPAC23C11.07 (SPAC23C11.07), uncharacterized protein: target of RNA polymerase II cis-regulatory region sequence-specific DNA binding, high-throughput direct assay, PMID 40015273
- php3 (SPAC23C11.08), CCAAT-binding factor complex subunit Php3: target of RNA polymerase II cis-regulatory region sequence-specific DNA binding, high-throughput direct assay, PMID 40015273
- SPOM_SPAC23H4.05C (SPAC23H4.05c), uncharacterized protein: target of RNA polymerase II cis-regulatory region sequence-specific DNA binding, high-throughput direct assay, PMID 40015273
- isp7 (SPAC25B8.13c), 2-oxoglutarate-Fe(2+) oxygenase superfamily protein: target of RNA polymerase II cis-regulatory region sequence-specific DNA binding, high-throughput direct assay, PMID 40015273
- sec74 (SPAC26F1.01), guanyl-nucleotide exchange factor Sec74: target of RNA polymerase II cis-regulatory region sequence-specific DNA binding, high-throughput direct assay, PMID 40015273
- msn5 (SPAC328.01c), karyopherin: target of RNA polymerase II cis-regulatory region sequence-specific DNA binding, high-throughput direct assay, PMID 40015273
- dbl4 (SPAC328.02), ubiquitin-protein ligase: target of RNA polymerase II cis-regulatory region sequence-specific DNA binding, high-throughput direct assay, PMID 40015273
- obr1 (SPAC3C7.14c), NAD(P)H dehydrogenase (quinone): target of RNA polymerase II cis-regulatory region sequence-specific DNA binding, high-throughput direct assay, PMID 40015273
- spo20 (SPAC3H8.10), phosphatidylinositol/phosphatidylcholine transfer protein Spo20: target of RNA polymerase II cis-regulatory region sequence-specific DNA binding, high-throughput direct assay, PMID 40015273
- cwf21 (SPAC4A8.09c), protein Cwf21: target of RNA polymerase II cis-regulatory region sequence-specific DNA binding, high-throughput direct assay, PMID 40015273
- fet5 (SPAC4D7.12c), GTPase Fet5: target of RNA polymerase II cis-regulatory region sequence-specific DNA binding, high-throughput direct assay, PMID 40015273
- prp40 (SPAC4D7.13), U1 snRNP-associated protein Prp40: target of RNA polymerase II cis-regulatory region sequence-specific DNA binding, high-throughput direct assay, PMID 40015273
- mpd2 (SPAC4F10.13c), GYF domain protein: target of RNA polymerase II cis-regulatory region sequence-specific DNA binding, high-throughput direct assay, PMID 40015273
- hxk2 (SPAC4F8.07c), hexokinase 2: target of RNA polymerase II cis-regulatory region sequence-specific DNA binding, high-throughput direct assay, PMID 40015273
- mug114 (SPAC4F8.08), protein mug114: target of RNA polymerase II cis-regulatory region sequence-specific DNA binding, high-throughput direct assay, PMID 40015273
- SPOM_SPAC56F8.13 (SPAC56F8.13), uncharacterized protein: target of RNA polymerase II cis-regulatory region sequence-specific DNA binding, high-throughput direct assay, PMID 40015273
- mug115 (SPAC56F8.14c), protein mug115: target of RNA polymerase II cis-regulatory region sequence-specific DNA binding, high-throughput direct assay, PMID 40015273
- SPOM_SPAC56F8.15 (SPAC56F8.15), uncharacterized protein: target of RNA polymerase II cis-regulatory region sequence-specific DNA binding, high-throughput direct assay, PMID 40015273
- esc1 (SPAC56F8.16), transcription factor Esc1: target of RNA polymerase II cis-regulatory region sequence-specific DNA binding, high-throughput direct assay, PMID 40015273
- med11 (SPAC644.10), mediator complex subunit Med11: target of RNA polymerase II cis-regulatory region sequence-specific DNA binding, high-throughput direct assay, PMID 40015273
- cld1 (SPAC6G10.03c), cardiolipin-specific phospholipase Cld1: target of RNA polymerase II cis-regulatory region sequence-specific DNA binding, high-throughput direct assay, PMID 40015273
- atd1 (SPAC9E9.09c), aldehyde dehydrogenase: target of RNA polymerase II cis-regulatory region sequence-specific DNA binding, high-throughput direct assay, PMID 40015273
- tps3 (SPACUNK4.16c), alpha,alpha-trehalose-phosphate synthase: target of RNA polymerase II cis-regulatory region sequence-specific DNA binding, high-throughput direct assay, PMID 40015273
- mug153 (SPACUNK4.19), protein mug153: target of RNA polymerase II cis-regulatory region sequence-specific DNA binding, high-throughput direct assay, PMID 40015273
- agl1 (SPAPB24D3.10c), maltose alpha-glucosidase Agl1: target of RNA polymerase II cis-regulatory region sequence-specific DNA binding, high-throughput direct assay, PMID 40015273
- SPOM_SPATRNAALA.01 (SPATRNAALA.01), tRNA-Ala: target of RNA polymerase II cis-regulatory region sequence-specific DNA binding, high-throughput direct assay, PMID 40015273
- scn1 (SPATRNAALA.03), tRNA-Ala: target of RNA polymerase II cis-regulatory region sequence-specific DNA binding, high-throughput direct assay, PMID 40015273
- zas1 (SPBC1198.04c), transcription regulator Zas1: target of RNA polymerase II cis-regulatory region sequence-specific DNA binding, high-throughput direct assay, PMID 40015273
- ptr2 (SPBC13A2.04c), PTR family peptide transporter: target of RNA polymerase II cis-regulatory region sequence-specific DNA binding, high-throughput direct assay, PMID 40015273
- brf1 (SPBC13E7.10c), transcription factor TFIIIB subunit Brf1: target of RNA polymerase II cis-regulatory region sequence-specific DNA binding, high-throughput direct assay, PMID 40015273
- rbd1 (SPBC13E7.11), rhomboid protease: target of RNA polymerase II cis-regulatory region sequence-specific DNA binding, high-throughput direct assay, PMID 40015273
- dpm3 (SPBC1677.02), dolichol-phosphate mannosyltransferase subunit 3: target of RNA polymerase II cis-regulatory region sequence-specific DNA binding, high-throughput direct assay, PMID 40015273
- pub3 (SPBC16E9.11c), HECT-type ubiquitin-protein ligase Pub3: target of RNA polymerase II cis-regulatory region sequence-specific DNA binding, high-throughput direct assay, PMID 40015273
- pop4 (SPBC1703.01c), Rnase P/MRP subunit: target of RNA polymerase II cis-regulatory region sequence-specific DNA binding, high-throughput direct assay, PMID 40015273
- rsc9 (SPBC1703.02), RSC complex subunit Rsc9: target of RNA polymerase II cis-regulatory region sequence-specific DNA binding, high-throughput direct assay, PMID 40015273
- aha1 (SPBC1711.08), chaperone activator Aha1: target of RNA polymerase II cis-regulatory region sequence-specific DNA binding, high-throughput direct assay, PMID 40015273
- puc1 (SPBC19F5.01c), G1 cyclin Puc1: target of RNA polymerase II cis-regulatory region sequence-specific DNA binding, high-throughput direct assay, PMID 40015273
- sui1 (SPBC23G7.05), translation initiation factor eIF1: target of RNA polymerase II cis-regulatory region sequence-specific DNA binding, high-throughput direct assay, PMID 40015273
- rga7 (SPBC23G7.08c), Rho-type GTPase-activating protein Rga7: target of RNA polymerase II cis-regulatory region sequence-specific DNA binding, high-throughput direct assay, PMID 40015273
- tkt1 (SPBC2G5.05), transketolase: target of RNA polymerase II cis-regulatory region sequence-specific DNA binding, high-throughput direct assay, PMID 40015273
- rsm27 (SPBC30D10.12c), mitochondrial 37S ribosomal protein mS33: target of RNA polymerase II cis-regulatory region sequence-specific DNA binding, high-throughput direct assay, PMID 40015273
- dsd1 (SPBC3B8.07c), dihydroceramide delta-4 desaturase: target of RNA polymerase II cis-regulatory region sequence-specific DNA binding, high-throughput direct assay, PMID 40015273
- SPOM_SPBC609.01 (SPBC609.01), Dis3-like exonuclease family protein: target of RNA polymerase II cis-regulatory region sequence-specific DNA binding, high-throughput direct assay, PMID 40015273
- ofd1 (SPBC6B1.08c), 2-oxoglutarate and Fe(2+) dioxygenase domain-containing protein 1: target of RNA polymerase II cis-regulatory region sequence-specific DNA binding, high-throughput direct assay, PMID 40015273
- SPOM_SPBC713.14C (SPBC713.14c), uncharacterized protein: target of RNA polymerase II cis-regulatory region sequence-specific DNA binding, high-throughput direct assay, PMID 40015273
- psf2 (SPBC725.13c), GINS complex subunit Psf2: target of RNA polymerase II cis-regulatory region sequence-specific DNA binding, high-throughput direct assay, PMID 40015273
- arg6 (SPBC725.14), acetylglutamate synthase Arg6: target of RNA polymerase II cis-regulatory region sequence-specific DNA binding, high-throughput direct assay, PMID 40015273
- ura5 (SPBC725.15), orotate phosphoribosyltransferase Ura5: target of RNA polymerase II cis-regulatory region sequence-specific DNA binding, high-throughput direct assay, PMID 40015273
- SPOM_SPBC887.16 (SPBC887.16), uncharacterized protein: target of RNA polymerase II cis-regulatory region sequence-specific DNA binding, high-throughput direct assay, PMID 40015273
- SPOM_SPBC887.17 (SPBC887.17), transmembrane transporter: target of RNA polymerase II cis-regulatory region sequence-specific DNA binding, high-throughput direct assay, PMID 40015273
- txc1 (SPBP35G2.02), poteasome interacting protein Txc1: target of RNA polymerase II cis-regulatory region sequence-specific DNA binding, high-throughput direct assay, PMID 40015273
- ecl2 (SPBP35G2.16c), protein Ecl2: target of RNA polymerase II cis-regulatory region sequence-specific DNA binding, high-throughput direct assay, PMID 40015273
- erd2 (SPBP8B7.22), HDEL receptor: target of RNA polymerase II cis-regulatory region sequence-specific DNA binding, high-throughput direct assay, PMID 40015273
- asr1 (SPCC126.07c), ubiquitin-protein ligase E3 Asr1: target of RNA polymerase II cis-regulatory region sequence-specific DNA binding, high-throughput direct assay, PMID 40015273
- asi1 (SPCC16C4.02c), protein asi1: target of RNA polymerase II cis-regulatory region sequence-specific DNA binding, high-throughput direct assay, PMID 40015273
- pin1 (SPCC16C4.03), peptidyl-prolyl cis-trans isomerase Pin1: target of RNA polymerase II cis-regulatory region sequence-specific DNA binding, high-throughput direct assay, PMID 40015273
- ssa2 (SPCC1739.13), heat shock protein Ssa2: target of RNA polymerase II cis-regulatory region sequence-specific DNA binding, high-throughput direct assay, PMID 40015273
- SPOM_SPCC965.13 (SPCC965.13), pyridoxal family membrane transporter: target of RNA polymerase II cis-regulatory region sequence-specific DNA binding, high-throughput direct assay, PMID 40015273
- SPOM_SPNCRNA.1013 (SPNCRNA.1013), ncRNA: target of RNA polymerase II cis-regulatory region sequence-specific DNA binding, high-throughput direct assay, PMID 40015273
- SPOM_SPNCRNA.1015 (SPNCRNA.1015), ncRNA: target of RNA polymerase II cis-regulatory region sequence-specific DNA binding, high-throughput direct assay, PMID 40015273
- SPOM_SPNCRNA.1030 (SPNCRNA.1030), ncRNA: target of RNA polymerase II cis-regulatory region sequence-specific DNA binding, high-throughput direct assay, PMID 40015273
- SPOM_SPNCRNA.1063 (SPNCRNA.1063), ncRNA: target of RNA polymerase II cis-regulatory region sequence-specific DNA binding, high-throughput direct assay, PMID 40015273
- SPOM_SPNCRNA.115 (SPNCRNA.115), ncRNA: target of RNA polymerase II cis-regulatory region sequence-specific DNA binding, high-throughput direct assay, PMID 40015273
- SPOM_SPNCRNA.1477 (SPNCRNA.1477), ncRNA: target of RNA polymerase II cis-regulatory region sequence-specific DNA binding, high-throughput direct assay, PMID 40015273
- SPOM_SPNCRNA.1532 (SPNCRNA.1532), ncRNA: target of RNA polymerase II cis-regulatory region sequence-specific DNA binding, high-throughput direct assay, PMID 40015273
- SPOM_SPNCRNA.1572 (SPNCRNA.1572), ncRNA: target of RNA polymerase II cis-regulatory region sequence-specific DNA binding, high-throughput direct assay, PMID 40015273
- SPOM_SPNCRNA.1583 (SPNCRNA.1583), ncRNA: target of RNA polymerase II cis-regulatory region sequence-specific DNA binding, high-throughput direct assay, PMID 40015273
- SPOM_SPNCRNA.1595 (SPNCRNA.1595), ncRNA: target of RNA polymerase II cis-regulatory region sequence-specific DNA binding, high-throughput direct assay, PMID 40015273
- SPOM_SPNCRNA.1598 (SPNCRNA.1598), ncRNA: target of RNA polymerase II cis-regulatory region sequence-specific DNA binding, high-throughput direct assay, PMID 40015273
- SPOM_SPNCRNA.1599 (SPNCRNA.1599), ncRNA: target of RNA polymerase II cis-regulatory region sequence-specific DNA binding, high-throughput direct assay, PMID 40015273
- SPOM_SPNCRNA.160 (SPNCRNA.160), ncRNA: target of RNA polymerase II cis-regulatory region sequence-specific DNA binding, high-throughput direct assay, PMID 40015273
- SPOM_SPNCRNA.1617 (SPNCRNA.1617), ncRNA: target of RNA polymerase II cis-regulatory region sequence-specific DNA binding, high-throughput direct assay, PMID 40015273
- prl20 (SPNCRNA.1649), ncRNA: target of RNA polymerase II cis-regulatory region sequence-specific DNA binding, high-throughput direct assay, PMID 40015273
- SPOM_SPNCRNA.1689 (SPNCRNA.1689), ncRNA: target of RNA polymerase II cis-regulatory region sequence-specific DNA binding, high-throughput direct assay, PMID 40015273
- SPOM_SPNCRNA.184 (SPNCRNA.184), ncRNA: target of RNA polymerase II cis-regulatory region sequence-specific DNA binding, high-throughput direct assay, PMID 40015273
- SPOM_SPNCRNA.200 (SPNCRNA.200), ncRNA: target of RNA polymerase II cis-regulatory region sequence-specific DNA binding, high-throughput direct assay, PMID 40015273
- SPOM_SPNCRNA.217 (SPNCRNA.217), ncRNA: target of RNA polymerase II cis-regulatory region sequence-specific DNA binding, high-throughput direct assay, PMID 40015273
- SPOM_SPNCRNA.244 (SPNCRNA.244), ncRNA: target of RNA polymerase II cis-regulatory region sequence-specific DNA binding, high-throughput direct assay, PMID 40015273
- SPOM_SPNCRNA.253 (SPNCRNA.253), ncRNA: target of RNA polymerase II cis-regulatory region sequence-specific DNA binding, high-throughput direct assay, PMID 40015273
- SPOM_SPNCRNA.332 (SPNCRNA.332), ncRNA: target of RNA polymerase II cis-regulatory region sequence-specific DNA binding, high-throughput direct assay, PMID 40015273
- SPOM_SPNCRNA.337 (SPNCRNA.337), ncRNA: target of RNA polymerase II cis-regulatory region sequence-specific DNA binding, high-throughput direct assay, PMID 40015273
- prl35 (SPNCRNA.35), ncRNA: target of RNA polymerase II cis-regulatory region sequence-specific DNA binding, high-throughput direct assay, PMID 40015273
- SPOM_SPNCRNA.415 (SPNCRNA.415), ncRNA: target of RNA polymerase II cis-regulatory region sequence-specific DNA binding, high-throughput direct assay, PMID 40015273
- SPOM_SPNCRNA.428 (SPNCRNA.428), ncRNA: target of RNA polymerase II cis-regulatory region sequence-specific DNA binding, high-throughput direct assay, PMID 40015273
- SPOM_SPNCRNA.577 (SPNCRNA.577), ncRNA: target of RNA polymerase II cis-regulatory region sequence-specific DNA binding, high-throughput direct assay, PMID 40015273
- SPOM_SPNCRNA.640 (SPNCRNA.640), ncRNA: target of RNA polymerase II cis-regulatory region sequence-specific DNA binding, high-throughput direct assay, PMID 40015273
- SPOM_SPNCRNA.667 (SPNCRNA.667), ncRNA: target of RNA polymerase II cis-regulatory region sequence-specific DNA binding, high-throughput direct assay, PMID 40015273
- SPOM_SPNCRNA.736 (SPNCRNA.736), ncRNA: target of RNA polymerase II cis-regulatory region sequence-specific DNA binding, high-throughput direct assay, PMID 40015273
- SPOM_SPNCRNA.737 (SPNCRNA.737), ncRNA: target of RNA polymerase II cis-regulatory region sequence-specific DNA binding, high-throughput direct assay, PMID 40015273
- SPOM_SPNCRNA.746 (SPNCRNA.746), ncRNA: target of RNA polymerase II cis-regulatory region sequence-specific DNA binding, high-throughput direct assay, PMID 40015273
- SPOM_SPNCRNA.778 (SPNCRNA.778), ncRNA: target of RNA polymerase II cis-regulatory region sequence-specific DNA binding, high-throughput direct assay, PMID 40015273
- SPOM_SPNCRNA.792 (SPNCRNA.792), ncRNA: target of RNA polymerase II cis-regulatory region sequence-specific DNA binding, high-throughput direct assay, PMID 40015273
- SPOM_SPNCRNA.794 (SPNCRNA.794), ncRNA: target of RNA polymerase II cis-regulatory region sequence-specific DNA binding, high-throughput direct assay, PMID 40015273
- SPOM_SPNCRNA.813 (SPNCRNA.813), ncRNA: target of RNA polymerase II cis-regulatory region sequence-specific DNA binding, high-throughput direct assay, PMID 40015273
- SPOM_SPNCRNA.86 (SPNCRNA.86), ncRNA: target of RNA polymerase II cis-regulatory region sequence-specific DNA binding, high-throughput direct assay, PMID 40015273
- SPOM_SPNCRNA.989 (SPNCRNA.989), ncRNA: target of RNA polymerase II cis-regulatory region sequence-specific DNA binding, high-throughput direct assay, PMID 40015273
- SPOM_SPNCRNA.990 (SPNCRNA.990), ncRNA: target of RNA polymerase II cis-regulatory region sequence-specific DNA binding, high-throughput direct assay, PMID 40015273
